NF-kappaB signalling pathway
Transcriptomic analysis of spleen-derived macrophages in response to lipopolysaccharide shows dependency on the MyD88-independent pathway in Chinese giant salamanders (Andrias davidianus). Jie Deng, et al. BMC Genomics. 2024;25(NA). PMC11514755, F8

NF-kappaB signalling pathway. Genes with a green background were detected in this sequencing; genes with red boxes were significantly up-regulated; genes with black boxes showed no significant changes in expression after LPS stimulation; and genes with a white background were not detected in this sequencing

Automatic matches of the figure's words to Homo sapiens gene names (unchecked): LBP, TIRAP, IRAK1, IRAK4, CD14, MYD88, TRAF6, TLR4, TRAF1, TRAF2, XIAP, IL6, MT-CO2, VCAM1, CD80, CD86
